A KEGG ortholog group

Pathways
Cornified envelope formation (map04382)

Diseases
Autosomal recessive congenital ichthyosis (H00734)

Functional classification
KEGG Orthology (KO) > Brite Hierarchies > Protein families: metabolism > Cytochrome P450
Cytochrome P450 > Cytochrome P450, animal type > CYP4 family

This ortholog is ultra-long-chain fatty acid omega-hydroxylase.
KEGG ortholog K17731
Symbol: CYP4F22
EC: 1.14.14.177

Genes in model organisms
Homo sapiens (human): CYP4F22
Mus musculus (house mouse): Cyp4f39
Rattus norvegicus (rat): Cyp4f39

References
Sasaki K et al. CYP4F22 is highly expressed at the site and timing of onset of keratinization during skin development. J Dermatol Sci 65:156-8 (2012) doi:10.1016/j.jdermsci.2011.12.006
